# RLN
Organism: Homo sapiens
Source: CellChatDB complex, pathway

Members (8):
- INSL3, INSL5, RLN1, RLN3, RXFP1, RXFP2, RXFP3, RXFP4